Curated chemical-gene interactions, Comparative Toxicogenomics Database
Organism: Homo sapiens

The compound results in increased activity of protein:
- CASP2, CASP3, CASP9 (PMID 27590991)
- NR1I2 (PMID 25455453)

The compound results in increased expression of protein:
- AIFM1, BAX (PMID 27590991)

The compound results in decreased expression of protein:
- BCL2L1 (PMID 27590991)

The compound results in decreased activity of protein:
- KCNH2 (PMID 28551711)

Interactions in context:
- the compound inhibits the reaction [SLC22A2 protein results in increased uptake of 4-(4-dimethylaminostyryl)-1-methylpyridinium] (PMID 21599003)

Effects on cell and tissue processes:
- the compound affects metabolic process, in Epithelium, Corneal, Cells, Cultured (PMID 27590991)
- the compound results in increased negative regulation of cell cycle, in Epithelium, Corneal, Cells, Cultured (PMID 27590991)
- the compound results in increased positive regulation of apoptotic DNA fragmentation, in Epithelium, Corneal, Cells, Cultured (PMID 27590991)
- the compound results in increased positive regulation of membrane permeability, in Epithelium, Corneal, Cells, Cultured (PMID 27590991)

Compound: benoxinate (MeSH C005298)
